Curated chemical-gene interactions, Comparative Toxicogenomics Database
Organism: Homo sapiens

The compound analog results in increased expression of protein:
- CDKN1A, TP53 (PMID 15993080)

The compound analog results in decreased activity of protein:
- CDK2 (PMID 15993080)

Compound: triazolopyrimidinone (MeSH C015008)
